Pathway figure: Influence of non-canonical Wnt signals on the MAPK pathway
Paper: A review of crosstalk between MAPK and Wnt signals and its impact on cartilage regeneration. Ying Zhang, et al. Cell Tissue Res. ;358(3):633-649. PMC4234693, Fig. 4
Candidate Homo sapiens genes, from OCR of the figure and alias matching: AR, CTNNB1, GSK3B, APC, MMP1, MMP3, MMP9, MMP13, SOX9, RUNX2

Caption: Influence of non-canonical Wnt signals on the MAPK pathway. In mouse F9 teratocarcinoma embryonal cells, a strong activation of p38 MAPK was observed in response to Wnt5a and treatment with SB203580 effectively abolished the ability of Wnt5a’s stimulatory effects (). Wnt5a was also found to promote ERK1/2 phosphorylation, enhancing endothelial cell survival and proliferation (), and the expression of Wnt5a blocked canonical Wnt signaling in endothelial cells () and other cell types (). However, non-canonical Wnt signaling more commonly functions through the Wnt-JNK pathway. Activation of Wnt5a signaling by IL-1β induced the expression of MMPs via the JNK pathway in rabbit temporomandibular joint (TMJ) condylar chondrocytes, whereas blockage of JNK signaling impaired the Wnt5a-induced up-regulation of MMPs (). Wnt5a increased chondrocyte differentiation at an early stage through CaMK/NFAT-dependent induction of Sox9 while repressing chondrocyte hypertrophy via NF-κB-dependent inhibition of Runx2 expression (). Wnt5b activated JNK, a component of the planar cell polarity pathway, contributed to an increase in cellular migration while Wnt5b also decreased cell-cell adhesion through an activation of Src and subsequent cadherin receptor turnover ().
